USP13 (Homo sapiens): relations recorded in PhosphoSitePlus

USP13 has its phosphorylation controlled by AURKB [PMID 19690332, 24719451, 24782546, 32772043]; CLK3 [PMID 32453420].